# putative LysE/RhtB family amino acid efflux pump
KEGG ortholog K16327

## Functional classification
- KEGG Orthology (KO) > Brite Hierarchies > Protein families: signaling and cellular processes > Transporters
- Transporters > Other transporters > Electrochemical potential-driven transporters

## Cross-references
- TC: 2.A.76.1.6
